# The Endoplasmic Reticulum-derived Vesicle Protein, Erv14 (Erv14) Family (TC 8.A.61)

Transporter Classification Database family. Class 8: Accessory Factors Involved in Transport; subclass 8.A: Auxiliary transport proteins. 11 transport systems.

8.A.61.1.1  Cargo receptor for transmembrane proteins, Endoplasmic reticulum vesicle protein, Erv14, of 138 aas and 3 TMSs (Rosas-Santiago et al. 2015). A conserved acidic motif is necessary for correct targetting of proteins to the plasma membrane (Rosas-Santiago et al. 2017).
Example: Erv14 of Saccharomyces cerevisiae
Protein: ERV14 (P53173) - ER-derived vesicles protein ERV14 - Saccharomyces cerevisiae (strain ATCC 204508 / S288c) (Baker's yeast) - 3 TMS - Endoplasmic reticulum membrane / Multi-pass membrane protein

8.A.61.1.2  Cornichon, endoplasmic reticulum protein of 144 aas and 3 TMSs. Involved in transport and secretion of TGFα family proteins (Castro et al. 2007). The gating of AMPARs occurs in milliseconds, precisely controlled by a variety of auxiliary subunits, including cornichon and stargazin, that are expressed differentially in the brain (Hawken et al. 2017).
Example: Cornichon of Homo sapiens
Protein: CNIH1 (O95406) - Protein cornichon homolog 1 - Homo sapiens (Human) - 3 TMS - Endoplasmic reticulum membrane / Multi-pass membrane protein

8.A.61.1.3  Uncharaterized protein of 184 aas and 4 TMSs.
Example: UP of Trypanosoma cruzi
Protein: Q4DMZ3 - Uncharacterized protein - Trypanosoma cruzi (strain CL Brener) - 4 TMS

8.A.61.1.4  Uncharacterized protein of 188 aas and 3 - 5 TMSs.
Example: UP of Leishmania braziliensis
Protein: A4HL21 - Uncharacterized protein - Leishmania braziliensis - 3 TMS

8.A.61.1.5  Cornichon-like protein of 159 aas and 3 TMSs
Example: Cornichon-like protein of Chlamydomonas reinhardtii (Chlamydomonas smithii)
Protein: A8HM66 - Cornichon-like protein - Chlamydomonas reinhardtii - 3 TMS

8.A.61.1.6  Cornichon, Chi, of 144 aas and 3 TMSs. Acts on TGFα family proteins in the endoplasmic reticulum, mediating or regulating transport and secretion (Castro et al. 2007). It acts as a cargo receptor necessary for the transportation of gurken (grk) to a transitional endoplasmic reticulum (tER) site and promotes its incorporation into coat protein complex II (COPII) vesicles (Bökel et al. 2006).
Example: Chi of Drosophila melanogaster (Fruit fly)
Protein: cni (P49858) - Protein cornichon - Drosophila melanogaster (Fruit fly) - 3 TMS - Endoplasmic reticulum membrane / Multi-pass membrane protein

8.A.61.1.7  ER-derived vesicles protein ERV14 (Cornichon) of 135 aas and 3 TMSs. A conserved acidic motif is necessary for correct targetting of proteins to the plasma membrane (Rosas-Santiago et al. 2017).
Example: Cornichon of Zea mays (Maize)
Protein: B6T2L9 - ER-derived vesicles protein ERV14 - Zea mays (Maize) - 3 TMS

8.A.61.1.8  Cornichon family AMPA receptor auxiliary protein 2 of 160 aas and 3 TMSs, CNIH-2 or CNIG2. It regulates the trafficking and gating properties of AMPA-selective glutamate receptors (AMPARs), and promotes their targeting to the cell membrane and synapses. It also modulates their gating properties by regulating their rates of activation, deactivation and desensitization (Shi et al. 2010; Kato and Witkin 2018). Surface expression of functional AMPARs is enhanced by CNIH-2 to a greater extent than TARP gamma-2, suggesting that this distinction aids in maturation and membrane expression (Certain et al. 2023).
Example: CNIH-2 of Homo sapiens
Protein: CNIH2 (Q6PI25) - Protein cornichon homolog 2 - Homo sapiens (Human) - 3 TMS - Endoplasmic reticulum membrane / Multi-pass membrane protein

8.A.61.1.9  Cornichon homolog (CNIH1) protein of 146 aas and 3 TMSs. There are 5 paralogs in A. thaiana. CNIH proteins regulate glutamate-like receptors (GLRs). AtGLRs interact with AtCNIH pairs, yielding specific intracellular localizations. AtCNIHs further trigger AtGLR activity in mammalian cells without a ligand. Thus, a regulatory mechanism underlies Ca2+ homeostasis by sorting and activation of AtGLRs by AtCNIHs (Wudick et al. 2018).
Example: CNIH1 of Arabidopsis thaliana (Mouse-ear cress)
Protein: At3g12180 (Q9C7D7) - Protein cornichon homolog 1 - Arabidopsis thaliana (Mouse-ear cress) - 3 TMS - Membrane / Multi-pass membrane protein

8.A.61.1.10  Cornichon 3, CHIH3, CNIH-3 or gamma8 regulatory protein, of 160 aas and 3 or 4 TMSs. It regulates the trafficking and gating properties of AMPA-selective glutamate receptors (AMPARs) and promotes their targeting to the cell membrane and synapses while modulating their gating properties by regulating their rates of activation, deactivation and desensitization (Shi et al. 2010). Structures of an AMPA receptor in complex with its auxiliary subunit, cornichon 3, has been determined (Nakagawa 2019). Inhibition of AMPA receptors (AMPARs, TC# 1.A.10.1.1) containing transmembrane AMPAR regulatory protein gamma-8 (TC# 8.A.61.1.10) with JNJ-55511118 (TC#8.A.179.1.1) shows preclinical efficacy in reducing chronic repetitive alcohol self-administration (Hoffman et al. 2021).
Example: Cornichon 3 of Homo sapiens
Protein: CNIH3 (Q8TBE1) - Protein cornichon homolog 3 - Homo sapiens (Human) - 3 TMS - Cell junction / Multi-pass membrane protein

8.A.61.1.11  Complex protein II (COPII), Erv14, of 138 aas and 3 TMSs. MoErv14 mediates the intracellular transport of cell membrane receptors to govern the appressorial formation and pathogenicity of Magnaporthe oryzae (Qian et al. 2023). Magnaporthe oryzae causes rice blasts. During infection, M. oryzae utilizes several transmembrane receptor proteins that sense cell surface cues to induce highly specialized infectious structures called appressoria. Qian et al. 2023 showed that disrupting the coat protein complex II (COPII) cargo protein MoErv14 severely affected appressorium formation and pathogenicity as the ΔMoerv14 mutant is defective not only in cAMP production but also in the phosphorylation of the mitogen-activated protein kinase (MAPK) MoPmk1. Either externally supplementing cAMP or maintaining MoPmk1 phosphorylation suppressed the observed defects in the ΔMoerv14 strain. MoErv14 regulates the transport of MoPth11, a membrane receptor functioning upstream of G-protein/cAMP signaling, and MoWish and MoSho1 function upstream of the Pmk1-MAPK pathway. Thus, the mechanism by which Erv14 functions in regulating the transport of receptors involved in appressorium formation and virulence of the blast fungus was revealed (Qian et al. 2023).
Example: Erv14 of Magnaporthe oryzae
Substrates: protein
Protein: L7ILZ6 - ER-derived vesicles protein ERV14 - Magnaporthe oryzae (strain Y34) (Rice blast fungus) - 3 TMS - Membrane / Multi-pass membrane protein